Prostaglandin F1a
Organism: Homo sapiens

Receptors in cell-cell communication lists:
CATSPER1 (Cation channel sperm-associated protein 1): listed by MetaLinksDB; metabolite activation
CATSPER2 (Cation channel sperm-associated protein 2): listed by MetaLinksDB; metabolite activation
CATSPER3 (Cation channel sperm-associated protein 3): listed by MetaLinksDB; metabolite activation
CATSPER4 (Cation channel sperm-associated protein 4): listed by MetaLinksDB; metabolite activation